EC 4.3.1.24: phenylalanine ammonia-lyase (BRENDA) (part 2 of 7)
Reaction: L-phenylalanine = trans-cinnamate + NH3

Viergutz, S.; Poppe, L.; Tomin, A.; Retey, J. Mechanistic investigation of phenylalanine ammonia lyase by using N-methylated phenylalanines (2003), Helv. Chim. Acta, 86, 3601-3612.
Organisms: Petroselinum crispum
Natural substrates and products: L-phenylalanine <=> (E)-cinnamate + NH3
Substrates and products: L-phenylalanine -> (E)-cinnamate + NH3; N-methyl-L-phenylalanine -> trans-cinnamate + methylamine
Inhibitors (-): N,N-dimethyl-4-nitro-L-phenylalanine; N-methyl-4-nitro-L-phenylalanine
Ki: 0.000008 mM for N,N-dimethyl-4-nitro-L-phenylalanine; 0.00013 mM for N-methyl-4-nitro-L-phenylalanine
KM: 2.6 mM for NH3 (pH 10.0); 4.4 mM for NH3 (pH 8.8); 6.6 mM for N-methyl-L-phenylalanine
kcat: 0.22 s-1 for N-methyl-L-phenylalanine

Chaman, M.E.; Copaja, S.V.; Argandona, V.H. Relationships between Salicylic Acid Content, Phenylalanine ammonia-lyase (PAL) activity, and resistance of barley to aphid fnfestation (2003), J. Agric. Food Chem., 51, 2227-2231.
Organisms: Hordeum vulgare
Protein: cultivares LM-109 and UNA-80
Natural substrates and products: L-phenylalanine <=> (E)-cinnamate + NH3
Substrates and products: L-phenylalanine -> (E)-cinnamate + NH3
Specific activity: specific activity increases approx. 3fold in seedlings after investating with the aphid Shizaphis grinum
Source tissue: seedling

Kim, S.H.; Kronstad, J.W.; Ellis, B.E. Induction of phenylalanine ammonia-lyase activity by tryptophan in Ustilago maydis (2001), Phytochemistry, 58, 849-857.
Organisms: Ustilago maydis
Protein: corn smut fungus
Natural substrates and products: L-phenylalanine <=> (E)-cinnamate + NH3
Substrates and products: L-phenylalanine -> (E)-cinnamate + NH3
Specific activity: PAL activity is induced 3-5fold upon growth on L-tryptophan
Names used: PAL

Zon, J.; Amrhein, N.; Gancarz, R. Inhibitors of phenylalanine ammonia-lyase: 1-aminobenzylphosphonic acids substituted in the benzene ring (2002), Phytochemistry, 59, 9-21.
Organisms: Fagopyrum esculentum
Protein: buckwheat
Natural substrates and products: L-phenylalanine <=> (E)-cinnamate + NH3
Substrates and products: L-phenylalanine -> (E)-cinnamate + NH3
Inhibitors (-): (+)-1-amino-3',4'-dichlorobenzylphosphonic acid (strongest inhibitor among 1-aminobenzylphosphonic acids); (+-)-2-aminooxy-3-phenylpropanoic acid (strong inhibition); (R)-1-amino-2-phenylwthylphosphonic acid (strong inhibition); 1-aminobenzylphosphonic acid (various substitutes in the benzene ring); 2-aminoindan-2-phosphonic acid
Ki: 0.00008 mM for (+)-1-amino-3',4'-dichlorobenzylphosphonic acid
Names used: PAL

Appert, C.; Zon, J.; Amrhein, N. Kinetic analysis of the inhibition of phenylalanine ammonia-lyase by 2-aminoindan-2-phosphonic acid and other phenylalanine analogues (2003), Phytochemistry, 62, 415-422.
Organisms: Petroselinum crispum
Protein: parsley
Natural substrates and products: L-phenylalanine <=> (E)-cinnamate + NH3
Substrates and products: L-phenylalanine -> (E)-cinnamate + NH3
Inhibitors (-): (+-)-2-aminomethyl-3-phenylpropanoic acid; (R)-1-amino-2-(4-fluorophenyl)ethylphosphonic acid; (S)-2-aminooxy-3-phenylpropanoic acid (very strong inhibition); 2-aminoindan-2-carboxylic acid; 2-aminoindan-2-phosphonic acid
Ki: 0.00000038 mM for (S)-2-aminooxy-3-phenylpropanoic acid (40°C, pH 8.8); 0.000025 mM for 2-aminoindan-2-phosphonic acid (40°C, pH 8.8); 0.001 mM for (R)-1-amino-2-(4-fluorophenyl)ethylphosphonic acid (40°C, pH 8.8); 0.0019 mM for 2-aminoindan-2-carboxylic acid (40°C, pH 8.8); 0.0089 mM for (+-)-2-aminomethyl-3-phenylpropanoic acid (40°C, pH 8.8)
Cloning: expression in Escherichia coli
Purification: recombinant PAL
Names used: PAL

Kumar, A.; Ellis, B.E. The phenylalanine ammonia-lyase gene family in raspberry. Structure, expression, and evolution (2001), Plant Physiol., 127, 230-239.
Organisms: Rubus idaeus
Protein: PAL is encoded by two genes, RiPAL1 and RiPAL2
Natural substrates and products: L-phenylalanine <=> (E)-cinnamate + NH3
Substrates and products: L-phenylalanine -> (E)-cinnamate + NH3
Source tissue: flower (transcripts of RiPAL1 and RiPAL2); fruit (transcripts of RiPAL1 and RiPAL2); leaf (very low levels of RiPAL transcripts); root (transcripts of RiPAL1 and RiPAL2); shoot (transcripts of RiPAL1 and RiPAL2)
Names used: PAL

El-Shora, H.M. Properties of phenylalanine ammonia-lyase from marrow cotyledons (2002), Plant Sci., 162, 1-7.
Organisms: Cucurbita pepo
Protein: marrow
Natural substrates and products: L-phenylalanine <=> (E)-cinnamate + NH3 (first enzyme in the phenylpropanoid biosynthetic pathway)
Substrates and products: L-phenylalanine -> (E)-cinnamate + NH3
Metals and ions: Mg2+ (approx. 3fold activation at 8 mM); Mn2+ (approx. 1.5fold activation at 8 mM)
Activators (+): NaCl (maximal activity at 200 mM, inhibition above)
Inhibitors (-): ADP (5 mM, approx. 50% inhibition); AMP (5 mM, approx. 40% inhibition); ATP (5 mM, approx. 80% inhibition); beta-chloroethyltrimethylammonium (10 mM, 60% inhibition of PAL activity in cotyledons); Ca2+ (6 mM, 40% inhibition); EDTA (35 mM, complete inactivation); N,N-Dicyclohexylcarbodiimide (10 mM, 82% inhibition); N-acetylimidazol (10 mM, 75% inhibition); o-phenanthroline (20 mM, complete inactivation); Phenylmethylsulphonyl fluoride (10 mM, 59% inhibition)
Specific activity: 26.6 µmol/min/mg
Source tissue: cotyledon; seed
Thermal stability: 5 °C (40% and 90% loss of activity after 1 and 5 days, respectively); 5 °C (approx. 30% loss of activity after 5 days in the presence of 30% glycerol)
Organic solvents: Glycerol (stabilizes)
Purification: ammonium sulfate, DEAE-cellulose, Sephadex G-100, Q-Sepharose
Names used: PAL

Sato, T.; Takabe, K.; Fujita, M. Immunolocalization of phenylalanine ammonia-lyase and cinnamate-4-hydroxylase in differentiating xylem of poplar (2004), C. R. Biol., 327, 827-836.
Organisms: Populus sieboldii x Populus grandidentata
Localisation: cytosol (mainly localized in); Golgi apparatus; rough endoplasmic reticulum
Source tissue: xylem (differentating)

Achnine, L.; Blancaflor, E.B.; Rasmussen, S.; Dixon, R.A. Colocalization of L-phenylalanine ammonia-lyase and cinnamate 4-hydroxylase for metabolic channeling in phenylpropanoid biosynthesis (2004), Plant Cell, 16, 3098-3109.
Organisms: Nicotiana tabacum
Protein: cv. Xanthi-nc
Localisation: cytosol (isoenzyme PAL1 and PAL2. Overexpression of cinnamate 4-hydroxylase results in reorganization of PAL2 localization from cytosol to endoplasmic reticulum); endoplasmic reticulum (colocalization of L-phenylalanine ammonia-lyase and cinnamate 4-hydroxylase on ER membranes. Overexpression of cinnamate 4-hydroxylase results in reorganization of PAL2 localization from cytosol to endoplasmic reticulum); microsome; microsome (isoenzyme PAL1)
Names used: PAL1; PAL2

Crosby, J. Synthesis of optically active compounds: A large scale perspective (1991), Tetrahedron, 47, 4789-4846.
Organisms: Rhodococcus rubra, Rhodotorula mucilaginosa
Protein: Genex 1983 [Rhodococcus rubra]; Genex 1986 [Rhodotorula mucilaginosa]
Substrates and products: trans-cinnamic acid + NH3 -> L-phenylalanine [Rhodotorula mucilaginosa, Rhodococcus rubra]
pH optimum: 10.6 [Rhodotorula mucilaginosa, Rhodococcus rubra]
Temperature optimum: 25 °C [Rhodotorula mucilaginosa, Rhodococcus rubra]
Oxidation stability: Due to the instability of the enzyme towards oxygen, the biotransformation is performed under anaerobic, static conditions [Rhodotorula mucilaginosa, Rhodococcus rubra]
Application: synthesis (production of L-phenylalanine, which is used in the manufacture of the artificial sweetener aspartame and in parenteral nutrition, it is also used as a building block for the synthesis of the macrolide antibiotic rutamycin B) [Rhodotorula mucilaginosa, Rhodococcus rubra]

Calabrese, J.C.; Jordan, D.B.; Boodhoo, A.; Sariaslani, S.; Vannelli, T. Crystal structure of phenylalanine ammonia lyase: multiple helix dipoles implicated in catalysis (2004), Biochemistry, 43, 11403-11416.
Organisms: Rhodotorula toruloides
Protein: PAL (P11544)
Substrates and products: L-Phe -> (E)-cinnamate + NH3 (mechanism: multiple helix dipoles implicated in catalysis)
Crystal structure: hanging-drop vapor diffusion method
Purification: recombinant

Fujita, N.; Tanaka, E.; Murata, M. Cinnamaldehyde inhibits phenylalanine ammonia-lyase and enzymatic browning of cut lettuce (2006), Biosci. Biotechnol. Biochem., 70, 672-676.
Organisms: Lactuca sativa
Natural substrates and products: L-Phe -> (E)-cinnamate + NH3 (cutting induces phenylalanine ammonia-lyase)
Inhibitors (-): 2-methoxy-cinnamaldehyde (0.010 mg/ml, 82% inhibition; 0.010 mg/ml, complete inhibition); 3-phenylpropionaldehyde (0.010 mg/ml, 67% inhibition); trans-cinnamaldehyde (0.010 mg/ml, complete inhibition)

Viergutz, S.; Retey, J. Kinetic analysis of the reactions catalyzed by histidine and phenylalanine ammonia lyases (2004), Chem. Biodivers., 1, 296-302.
Organisms: Petroselinum crispum
Protein: recombinant wild-type enzyme and mutant enzymes Q487A, Y350F, and L137H
Substrates and products: L-Phe -> (E)-cinnamate + NH3; L-phenylalanine -> trans-cinnamate + NH3
KM: 0.022 mM for L-phenylalanine (pH 8.8, 30°C, mutant enzyme Q487A); 0.027 mM for L-Phe (pH 8.8, 30°C, mutant enzyme Q487A); 0.028 mM for L-phenylalanine (pH 8.8, 30°C, mutant enzyme Y350F); 0.033 mM for L-Phe (pH 8.8, 30°C, mutant enzyme Y350F); 9.8 mM for L-phenylalanine (pH 8.8, 30°C, mutant enzyme L137H); 14.2 mM for L-Phe (pH 8.8, 30°C, mutant enzyme L137H); 42.4 mM for L-phenylalanine (pH 8.8, 30°C, mutant enzyme L137H/Q487E); 75.6 mM for L-Phe (pH 8.8, 30°C, mutant enzyme L137H/Q487E)
Variants: L137H (mutation almost doubles the kinetic D-isotope effect compared to wild-type enzyme); L137H/Q487E (mutation almost doubles the kinetic D-isotope effect compared to wild-type enzyme); Q487A (kinetic D isotope effect is of the same magnitude as wild-type enzyme); Y350F (kinetic D isotope effect is of the same magnitude as wild-type enzyme)

Pilbak, S.; Tomin, A.; Retey, J.; Poppe, L. The essential tyrosine-containing loop conformation and the role of the C-terminal multi-helix region in eukaryotic phenylalanine ammonia-lyases (2006), FEBS J., 273, 1004-1019.
Organisms: Petroselinum crispum, Photorhabdus luminescens, Streptomyces maritimus
Protein: PAL1 (P24481) [Petroselinum crispum]
Cofactors: 3,5-dihydro-5-methylidene-4H-imidazol-4-one (MIO cofactor) [Photorhabdus luminescens, Streptomyces maritimus, Petroselinum crispum]
Variants: a Tyr10-loop-in conformation of the enzyme structure is constructed by partial homology modeling, and the static and dynamic behavior of the loop-in/loop-out structures are compared [Petroselinum crispum]; building of Tyr-loop-in/loop-out model structure lacking the C-terminal domain [Photorhabdus luminescens, Streptomyces maritimus]
Crystal structure: homology modeling of structure. The active state of enzyme is a Tyr110-loop-in conformation and opening-closing the entrance to the active site may happen by a breathing motion of this loop. Comparison with strucutural models of Photorhabdus luminescens and Streptomyces maritimus enzymes [Petroselinum crispum]; molecular dynamics studies. The Tyr61-loop-in model is conformationally stable and assumed to be the active form. Deletion of the C-terminal multi-helix domain results in a significantly more rigid Tyr-loop-in structure. Comparison with strucutural models of Petroselinum crispum and Photorhabdus luminescens enzymes [Streptomyces maritimus]; molecular dynamics studies. The Tyr61-loop-in model is conformationally stable and assumed to be the active form. Deletion of the C-terminal multi-helix domain results in a significantly more rigid Tyr-loop-in structure. Comparison with strucutural models of Petroselinum crispum and Streptomyces maritimus enzymes [Photorhabdus luminescens]

Klaiber, R.G.; Baur, S.; Koblo, A.; Carle, R. Influence of washing treatment and storage atmosphere on phenylalanine ammonia-lyase activity and phenolic acid content of minimally processed carrot sticks (2005), J. Agric. Food Chem., 53, 1065-1072.
Organisms: Daucus carota
Protein: L. ssp. sativa var. Bangor
Source tissue: root (uncut and shredded carrots. Enzyme activity is induced by processing and linearly increased throughout storage under aerobic conditions. An anaerobic atmosphere results in a maximum activity peak at storage day 2-4. The use of chlorinated water for washing shredded carrots slightly delays the onset of PAL activity)

Xiang, L.; Moore, B.S. Biochemical characterization of a prokaryotic phenylalanine ammonia lyase (2005), J. Bacteriol., 187, 4286-4289.
Organisms: Streptomyces maritimus
Substrates and products: L-Phe -> (E)-cinnamate + NH3
Inhibitors (-): 2-aminoindan-2-phosphonic acid
Ki: 0.00191 mM for 2-aminoindan-2-phosphonic acid
KM: 0.023 mM for L-Phe (pH 8.0, 30°C, wild-type enzyme); 0.12 mM for L-Phe (pH 8.0, 30°C, mutant enzyme V83A)
kcat: 4.79 s-1 for L-Phe (pH 8.0, 30°C, wild-type enzyme)
Variants: V83A (mutant is more active than wild-type enzyme, turnover-number for L-Phe is 20.8fold higher than wild-type value, Km-value for L-Phe is 5.2fold higher than wild-type value); V83H (inactive mutant)
Subunits: x * 60000, SDS-PAGE
Molecular weight: 60000 Da (x * 60000, SDS-PAGE)
pH optimum: 8
pH range: 7.5-9 (pH 7.5: about 70% of maximal activity, pH 9.0: about 70% of maximal activity)
Cloning: cloned into expression plasmid pHIS8. The recombinant EncP is overexpressed as an N-terminal octahistidyl-tagged fusion protein in Escherichia coli BL21
Purification: recombinant enzyme
Names used: EncP

Campos, R.; Nonogaki, H.; Suslow, T.; Saltveit, M.E. Isolation and characterization of a wound inducible phenylalanine ammonia-lyase gene (LsPAL1) from Romaine lettuce leaves (2004), Physiol. Plant., 121, 429-438.
Organisms: Lactuca sativa
Protein: L. var. longifolia
Natural substrates and products: L-Phe -> (E)-cinnamate + NH3 (the enzyme catalyzes the first step controlling the rate of phenylpropanoid metabolism, wound-inducible enzyme)
Substrates and products: L-Phe -> (E)-cinnamate + NH3
Source tissue: leaf (transcripts for the wound-inducible enzyme LsPAL1 accumulate in cells close to the wound sites. PAL mRNA is associated with tissue next to the epidermis and vascular bundles)
Cloning: expression in Escherichia coli
Names used: LsPAL1 (wound-inducible phenylalanine ammonia-lyase)

Cochrane, F.C.; Davin, L.B.; Lewis, N.G. The Arabidopsis phenylalanine ammonia lyase gene family: kinetic characterization of the four PAL isoforms (2004), Phytochemistry, 65, 1557-1564.
Organisms: Arabidopsis thaliana
Protein: PAL1 (P35510), PAL2 (P45724), PAL3 (P45725), PAL4 (Q9SS45)
Substrates and products: L-Phe -> (E)-cinnamate + NH3
KM: 2.56 mM for L-Phe (pH 8.8, 31°C)
kcat: 0.1 s-1 for L-Phe (pH 8.8, 31°C); 1.8 s-1 for L-Phe (pH 8.4, 37°C); 3 s-1 for L-Phe (pH 8.4, 37°C); 3.2 s-1 for L-Phe (pH 8.4, 37°C)
Subunits: x * 76900, SDS-PAGE; x * 77600, SDS-PAGE; x * 78700, SDS-PAGE; x * 79100, His6-tagged enzyme, SDS-PAGE
Molecular weight: 76900 Da (x * 76900, SDS-PAGE); 77600 Da (x * 77600, SDS-PAGE); 78700 Da (x * 78700, SDS-PAGE); 79100 Da (x * 79100, His6-tagged enzyme, SDS-PAGE)
pH optimum: 8.4-8.8; 8.4-8.9; 8.4-9.2; 8.7-8.9
Temperature optimum: 31 °C; 36-48 °C; 46-48 °C; 48 °C
Names used: AtPAL 1; AtPAL 2; AtPAL 3; AtPAL 4; phenylalanine ammonia-lyase 1; phenylalanine ammonia-lyase 2; phenylalanine ammonia-lyase 3; phenylalanine ammonia-lyase 4

Qin, Q.; Shi, X.; Liang, P.; Gao, X. Induction of phenylalanine ammonia-lyase and lipoxygenase in cotton seedlings by mechanical wounding and aphid infestation (2005), Prog. Nat. Sci., 15, 419-423.
Organisms: Gossypium hirsutum, Gossypium hirsutum Zhongmian 35
Protein: Zhongmian 35 [Gossypium hirsutum, Gossypium hirsutum Zhongmian 35]
Source tissue: seedling (PAL activity is greatly induced by mechanical wounding and aphid infestation in cotton seedlings. The iduction of PAL occurs not only in wounded and infested seedlings but also in intact healthy seddlings growing nearby) [Gossypium hirsutum]
Names used: PAL [Gossypium hirsutum]

Sharma, A.; Pathak, A.; Sahgal, M.; Meyer, J.M.; Wray, V.; Johri, B.N. Molecular characterization of plant growth promoting rhizobacteria that enhance peroxidase and phenylalanine ammonia-lyase activities in chile (Capsicum annuum L.) and tomato (Lycopersicon esculentum Mill.) (2007), Arch. Microbiol., 188, 483-494.
Organisms: Capsicum annuum, Solanum lycopersicum
Protein: treatment of plants with Pseudmonas sp. increases shoot length and significantly increases the activity of both peroxidase and phenylalanine ammonia-lyase [Capsicum annuum, Solanum lycopersicum]
Application: agriculture (treatment of plants with Pseudmonas sp. increases shoot length and significantly increases the activity of both peroxidase and phenylalanine ammonia-lyase. Treatment may help plants against pathogen invasion by modulating plant peroxidase and phenylalanine ammonia-lyase activities) [Solanum lycopersicum, Capsicum annuum]

Moffitt, M.C.; Louie, G.V.; Bowman, M.E.; Pence, J.; Noel, J.P.; Moore, B.S. Discovery of two cyanobacterial phenylalanine ammonia lyases: kinetic and structural characterization (2007), Biochemistry, 46, 1004-1012.
Organisms: Nostoc punctiforme, Trichormus variabilis
Protein: strain ATCC 29133 [Nostoc punctiforme]; strain ATCC 29415 [Trichormus variabilis]
Substrates and products: L-phenylalanine -> (E)-cinnamate + NH3 [Trichormus variabilis, Nostoc punctiforme]; L-tyrosine -> p-coumarate + NH3 (poor substrate) [Trichormus variabilis]; no substrate: L-histidine [Trichormus variabilis]
KM: 0.045 mM for L-phenylalanine (wild-type, pH 8.5, 37°C) [Nostoc punctiforme]; 0.06 mM for L-phenylalanine (wild-type, pH 8.5, 37°C) [Trichormus variabilis]; 0.06 mM for L-phenylalanine (mutant lacking 21 N-terminal amino acids, pH 8.5, 37°C) [Trichormus variabilis]; 0.069 mM for L-phenylalanine (mutant L108A, pH 8.5, 37°C) [Trichormus variabilis]; 0.07 mM for L-phenylalanine (mutant L108G, pH 8.5, 37°C) [Trichormus variabilis]
kcat: 0.95 s-1 for L-phenylalanine (mutant L108G, pH 8.5, 37°C) [Trichormus variabilis]; 1.96 s-1 for L-phenylalanine (wild-type, pH 8.5, 37°C) [Nostoc punctiforme]; 3.6 s-1 for L-phenylalanine (mutant L108A, pH 8.5, 37°C) [Trichormus variabilis]; 4.4 s-1 for L-phenylalanine (wild-type, pH 8.5, 37°C) [Trichormus variabilis]; 4.6 s-1 for L-phenylalanine (mutant lacking 21 N-terminal amino acids, pH 8.5, 37°C) [Trichormus variabilis]
Variants: L108A (slight decrease in catalytic activity) [Trichormus variabilis, Nostoc punctiforme]; L108G (slight decrease in catalytic activity) [Trichormus variabilis, Nostoc punctiforme]; mutant lacking 21 N-terminal amino acids, no adverse effects on catalytic activity [Trichormus variabilis, Nostoc punctiforme]
Subunits: tetramer (4 * 64000, SDS-PAGE, recombinant enzyme with His-tag, and crystallization data) [Trichormus variabilis, Nostoc punctiforme]
Molecular weight: 64000 Da (4 * 64000, SDS-PAGE, recombinant enzyme with His-tag, and crystallization data) [Trichormus variabilis, Nostoc punctiforme]
pH optimum: 8.5 [Trichormus variabilis]
Temperature optimum: 40 °C [Trichormus variabilis]
Crystal structure: space group I222, 2.5 A resolution. Enzyme exists as homotetramer. Comparison with enzyme from Anabaena variabilis [Nostoc punctiforme]; space group P1, 1.9 A resolution. Enzyme exists as homotetramer. Comparison with enzyme from Nostoc punctiforme [Trichormus variabilis]
Cloning: expression in Escherichia coli [Trichormus variabilis, Nostoc punctiforme]

Watts, K.T.; Mijts, B.N.; Lee, P.C.; Manning, A.J.; Schmidt-Dannert, C. Discovery of a substrate selectivity switch in tyrosine ammonia-lyase, a member of the aromatic amino acid lyase family (2006), Chem. Biol., 13, 1317-1326.
Organisms: Arabidopsis thaliana
Protein: PAL1 (P35510)
Reaction and mechanism: L-phenylalanine = trans-cinnamate + NH3 (E1cb mechanism)
Substrates and products: L-phenylalanine -> (E)-cinnamate + NH3; L-tyrosine -> p-coumarate + NH3
KM: 0.0428 mM for L-phenylalanine (wild-type, pH 9.0, 37°C); 0.532 mM for L-tyrosine (mutant F144H, pH 9.0, 37°C); 1.049 mM for L-tyrosine (wild-type, pH 9.0, 37°C); 1.386 mM for L-phenylalanine (mutant F144H, pH 9.0, 37°C)
kcat: 0.084 s-1 for L-tyrosine (wild-type, pH 9.0, 37°C); 0.75 s-1 for L-tyrosine (mutant F144H, pH 9.0, 37°C); 47.3 s-1 for L-phenylalanine (mutant F144H, pH 9.0, 37°C); 65 s-1 for L-phenylalanine (wild-type, pH 9.0, 37°C); 115.8 s-1 for L-phenylalanine (wild-type, pH 9.0, 37°C)
Variants: F144H (decrease of activity with L-phenylalanine, increase of activity with L-tyrosine)
Names used: PAL

Paizs, C.; Katona, A.; Retey, J. The interaction of heteroaryl-acrylates with phenylalanine ammonia-lyase from parsley (2006), Chem. Eur. J., 12, 2739-2744.
Organisms: Petroselinum crispum
Substrates and products: (2E)-3-(1-benzofuran-2-yl)acrylic acid + NH3 <=> 2-amino-3-(1-benzofuran-2-yl)propanoic acid; (2E)-3-(1-benzothien-2-yl)acrylic acid + NH3 <=> 2-amino-3-(1-benzothien-2-yl)propanoic acid; (2E)-3-(2-furyl)acrylic acid + NH3 <=> (S)-2-amino-3-(2-furyl)propanoic acid; (2E)-3-(2-thienyl)acrylic acid + NH3 <=> 2-amino-3-(2-thienyl)propanoic acid; 2-amino-3-(1-benzofuran-2-yl)propanoic acid <=> (2E)-3-(1-benzofuran-2-yl)acrylic acid + NH3 (49% of the rate with L-phenylalanine); 2-amino-3-(1-benzothien-2-yl)propanoic acid <=> (2E)-3-(1-benzothien-2-yl)acrylic acid + NH3 (14% of the rate with L-phenylalanine); 2-amino-3-(2-furyl)propanoic acid <=> (2E)-3-(2-furyl)acrylic acid + NH3 (34% of the rate with L-phenylalanine); 2-amino-3-(2-thienyl)propanoic acid <=> (2E)-3-(2-thienyl)acrylic acid + NH3 (101% of the rate with L-phenylalanine); 2-amino-3-(3-thienyl)propanoic acid <=> (2E)-3-(3-thienyl)acrylic acid + NH3 (16% of the rate with L-phenylalanine); L-phenylalanine <=> (E)-cinnamate + NH3; no substrate: 2-amino-3-(3-furyl)propanoic acid. Enzyme acts selectively on L-amino acids and their derivatives
Inhibitors (-): (2S)-2-amino-3-(1-benzofuran-3-yl)propanoic acid (competitive); (2S)-2-amino-3-(1-benzothien-3-yl)propanoic acid (competitive); 2-amino-3-(1-benzofuran-3-yl)propanoic acid (competitive); 2-amino-3-(1-benzothien-3-yl)propanoic acid (competitive)
Ki: 0.007 mM for (2S)-2-amino-3-(1-benzothien-3-yl)propanoic acid (pH 8.8, 30°C); 0.013 mM for (2S)-2-amino-3-(1-benzofuran-3-yl)propanoic acid (pH 8.8, 30°C); 0.016 mM for 2-amino-3-(1-benzothien-3-yl)propanoic acid (pH 8.8, 30°C); 0.025 mM for 2-amino-3-(1-benzofuran-3-yl)propanoic acid (pH 8.8, 30°C)
KM: 0.018 mM for 2-amino-3-(3-thienyl)propanoic acid (pH 8.8, 30°C); 0.032 mM for L-phenylalanine (pH 8.8, 30°C); 0.048 mM for 2-amino-3-(1-benzofuran-2-yl)propanoic acid (pH 8.8, 30°C); 0.076 mM for 2-amino-3-(2-furyl)propanoic acid (pH 8.8, 30°C); 0.116 mM for 2-amino-3-(1-benzothien-2-yl)propanoic acid (pH 8.8, 30°C); 0.134 mM for 2-amino-3-(2-thienyl)propanoic acid (pH 8.8, 30°C)
Application: synthesis (use of enzyme for production of enantiopure D- and L-heteroaryl-2-alanines, i.e. R- and S-2-amino-3-(heteroaryl)propanoic acids)

Dai, L.P.; Xiong, Z.T.; Huang, Y.; Li, M.J. Cadmium-induced changes in pigments, total phenolics, and phenylalanine ammonia-lyase activity in fronds of Azolla imbricata (2006), Environ. Toxicol., 21, 505-512.
Organisms: Azolla imbricata
Natural substrates and products: enzyme may be involved in detoxification of Cd2+
Activators (+): Cd2+ (treatment with Cd2+ results in increase in enzyme activitiy along with increase in total phenolics content and decrease in content of chlorophyll and carotinoids in the fronds)
Source tissue: frond

Basha, S.A.; Sarma, B.K.; Singh, D.P.; Annapurna, K.; Singh, U.P. Differential methods of inoculation of plant growth-promoting rhizobacteria induce synthesis of phenylalanine ammonia-lyase and phenolic compounds differentially in chickpea (2006), Folia Microbiol. (Praha), 51, 463-468.
Organisms: Cicer arietinum
Activators (+): treatment of plants with Pseudomonas fluorescens and Pseudomonas aeruginosa induces enzyme synthesis associated with increased synthesis of phenolic compounds such as tannic, gallic, caffeic, chlorogenic and cinnamic acids. Treatment with Sclerotinia slerotiorum does not induce enzyme synthesis
Application: agriculture (treatment of plants with Pseudomonas fluorescens and Pseudomonas aeruginosa induces enzyme synthesis associated with increased synthesis of phenolic compounds such as tannic, gallic, caffeic, chlorogenic and cinnamic acids. Treatment with Sclerotinia slerotiorum does not induce enzyme synthesis)

Shah, R.M.; Dmello, A.P. Stabilization of phenylalanine ammonia lyase against organic solvent mediated deactivation (2007), Int. J. Pharm., 331, 107-115.
Organisms: Rhodotorula glutinis
Protein: commercial product, 60% v/v solution in glycerol
Application: medicine (use of enzyme in therapy of human phenylketonuria. Preparation of microcapsules containing emulsified enzyme. Emulsification of enzyme solution with water-saturated ether causes no loss in activity but results in loss of protein content in the aqueous phase due to specific loss of impurities in the protein sample. Emulsification of enzyme solution with ether/ethanol mixture results in a 50% decrase in activity. Hydroxypropyl-gamma-cyclodextrin and hydroxypropyl-beta-cyclodextrin protect against emulsion mediated loss in activity)

Wall, M.J.; Quinn, A.J.; DCunha, G.B. Manganese (Mn2+)-dependent storage stabilization of Rhodotorula glutinis phenylalanine ammonia-lyase activity (2008), J. Agric. Food Chem., 56, 894-902.
Organisms: Rhodotorula glutinis, Rhodotorula glutinis RE4607095D
Natural substrates and products: L-phenylalanine <=> (E)-cinnamate + NH3 [Rhodotorula glutinis, Rhodotorula glutinis RE4607095D]
Metals and ions: Ca2+ (partially stabilizes the enzyme during storage, but less effective than Mn2+) [Rhodotorula glutinis]; Li+ (partially stabilizes the enzyme during storage, but less effective than Mn2+) [Rhodotorula glutinis]; Mg2+ (stabilizes the enzyme during storage, but slightly less effective than Mn2+) [Rhodotorula glutinis]; Mn2+ (stabilizes the enzyme during storage, overview) [Rhodotorula glutinis]; Zn2+ (partially stabilizes the enzyme during storage, but less effective than Mn2+) [Rhodotorula glutinis]
Specific activity: relative enzyme activity after different storage conditions, overview [Rhodotorula glutinis]
pH optimum: 8.8 (forward reaction) [Rhodotorula glutinis]; 9 (reverse reaction) [Rhodotorula glutinis]
pH range: 7-10 (forward and reverse reactions) [Rhodotorula glutinis]
Temperature optimum: 30 °C (forward and reverse reactions) [Rhodotorula glutinis]
Storage: 0-2°C, rapid loss of PAL activity during storage of the yeast cells, Mn2+-dependent storage stabilization: whole cells retain nearly 85% of the original enzyme activity for at least 12 weeks with 0.01% Mn2+ in storage buffer containing 50 mM Tris-HCl, pH 8.8, while the control loses all enzyme activity after 8 weeks. Ca2+, Mg2+, Zn2+ or Li+ can only partially substitute for Mn2+, overview [Rhodotorula glutinis]
Application: synthesis (phenylalanine ammonia-lyase's reverse reaction is exploited for the commercial production of optically pure L-phenylalanine from trans-cinnamic acid) [Rhodotorula glutinis]
Names used: PAL [Rhodotorula glutinis]

Maldonado, R.; Goni, O.; Escribano, M.I.; Merodio, C. Regulation of phenylalanine ammonia-lyase enzyme in Annona fruit: kinetic characteristics and inhibitory effect of ammonia (2007), J. Food Biochem., 31, 161-178.
Organisms: Annona cherimola
Substrates and products: L-phenylalanine -> (E)-cinnamate + NH3
KM: 0.028 mM for L-phenylalanine (enzyme from fruit ripened at low temperature, first Km value using low substrate concentrations, pH 8.8, 30°C); 0.04 mM for L-phenylalanine (enzyme from fruit ripened at room temperature, pH 8.8, 30°C); 0.049 mM for L-phenylalanine (enzyme from fruit ripened in 20% CO2 atmosphere, first Km value using low substrate concentrations, pH 8.8, 30°C); 0.112 mM for L-phenylalanine (enzyme from fruit ripened in 20% CO2 atmosphere, second Km value using high substrate concentrations, pH 8.8, 30°C); 0.164 mM for L-phenylalanine (enzyme from fruit ripened at low temperature, second Km value using low substrate concentrations, pH 8.8, 30°C)
Source tissue: fruit

Chakraborty, D.; Sircar, D.; Mitra, A. Phenylalanine ammonia-lyase-mediated biosynthesis of 2-hydroxy-4-methoxybenzaldehyde in roots of Hemidesmus indicus (2007), J. Plant Physiol., 165, 1033-1040.
Organisms: Hemidesmus indicus
Activators (+): chitosan (treatment leads to increased enzymic activity in cortex and cork tissues, with maximum specific activity after 12 h, and accumulation of phenolic compounds including 2-hydroxy-4-methoxybenzaldehyde)
Inhibitors (-): aminooxyacetic acid (irreversible inhibition, treatment results in decrease in content of 2-hydroxy-4-methoxybenzaldehyde)
Source tissue: root

Pina, A.; Errea, P. Differential induction of phenylalanine ammonia-lyase gene expression in response to in vitro callus unions of Prunus spp. (2007), J. Plant Physiol., 165, 705-714.
Organisms: Prunus armeniaca, Prunus cerasifera x Prunus munsoniana
Protein: A0MQ91 [Prunus armeniaca]; A0MQ92 [Prunus cerasifera x Prunus munsoniana]
Source tissue: callus (level of enzyme mRNA increases 5 days after the establishment of in vitro callus unions. Enzyme transcription shows a higher level in graft union of incompatible partners and does not result in formation of lignin) [Prunus cerasifera x Prunus munsoniana, Prunus armeniaca]
Application: agriculture (level of enzyme mRNA increases 5 days after the establishment of in vitro callus unions. Enzyme transcription shows a higher level in graft union of incompatible partners and does not result in formation of lignin) [Prunus cerasifera x Prunus munsoniana, Prunus armeniaca]

Gamez, A.; Wang, L.; Sarkissian, C.N.; Wendt, D.; Fitzpatrick, P.; Lemontt, J.F.; Scriver, C.R.; Stevens, R.C. Structure-based epitope and PEGylation sites mapping of phenylalanine ammonia-lyase for enzyme substitution treatment of phenylketonuria (2007), Mol. Genet. Metab., 91, 325-334.
Organisms: Rhodotorula toruloides
Protein: PAL (P11544)
Application: medicine (use of enzyme for substitution treatment of human phenylketonuria. Identification of B and T cell epitopes on the enzyme protein and covering of the immunogenic regions)

Miziak, P.; Zon, J.; Amrhein, N.; Gancarz, R. Inhibitors of phenylalanine ammonia-lyase: substituted derivatives of 2-aminoindane-2-phosphonic acid and 1-aminobenzylphosphonic acid (2007), Phytochemistry, 68, 407-415.
Organisms: Fagopyrum esculentum
Inhibitors (-): 2-amino-4-bromoindane-2-phosphonic acid; 2-amino-4-hydroxyindane-2-phosphonic acid; 2-aminoindane-2-phosphonic acid
Ki: 0.00008 mM for 2-aminoindane-2-phosphonic acid; 0.00009 mM for 2-amino-4-bromoindane-2-phosphonic acid; 0.00195 mM for 2-amino-4-hydroxyindane-2-phosphonic acid
IC50: 0.0015 mM for 2-aminoindane-2-phosphonic acid; 0.0339 mM for 2-amino-4-bromoindane-2-phosphonic acid; 0.06 mM for 2-amino-4-hydroxyindane-2-phosphonic acid
Source tissue: hypocotyl

Osakabe, Y.; Nanto, K.; Kitamura, H.; Osakabe, K.; Kawai, S.; Morohoshi, N.; Katayama, Y. Immunological detection and cellular localization of the phenylalanine ammonia-lyase of a hybrid aspen (2006), Plant Biotechnol., 23, 399-404.
Organisms: Populus sieboldii x Populus grandidentata
Localisation: cytosol (both in plastid and cytosol of xylem ray parenchymal cells and in cytosol of the developing xylem cells of the mature stem); plastid (both in plastid and cytosol of xylem ray parenchymal cells)
Source tissue: stem; xylem (xylem ray parenchymal cells)

Ballester, A.R.; Lafuente, M.T.; Gonzalez-Candelas, L. Spatial study of antioxidant enzymes, peroxidase and phenylalanine ammonia-lyase in the citrus fruit-Penicillium digitatum interaction (2006), Postharvest Biol. Technol., 39, 115-124.
Organisms: Citrus sinensis
Protein: infected with Penicillium digitatum
Source tissue: albedo (in Penicillium digitatum non-infected areas, the actvities of superoxide dismutase, EC 1.15.1.1, catalase, EC 1.11.1.6, ascorbate peroxidase, EC 1.11.1.11, and glutathione reductase, EC 1.6.4.2, as well as soluble and insoluble peroxidase, EC 1.11.1.7, and phenylalanine ammonia-lyase, EC 4.3.1.24 are higher in flavedo than in alvedo); flavedo (in Penicillium digitatum non-infected areas, the actvities of superoxide dismutase, EC 1.15.1.1, catalase, EC 1.11.1.6, ascorbate peroxidase, EC 1.11.1.11, and glutathione reductase, EC 1.6.4.2, as well as soluble and insoluble peroxidase, EC 1.11.1.7, and phenylalanine ammonia-lyase, EC 4.3.1.24 are higher in flavedo than in alvedo. Upon infection, phenylalanine ammonia-lyase activity and transcript level in flavedo increases, but Penicillium digitatum can suppress this defencse response); fruit